One subsystem of iEK1008, a genome-scale metabolic model of Mycobacterium tuberculosis H37Rv: 13 reactions and 35 genes.

reaction | equation | compartment | EC | gene rule | PMID
S-adenosylmethione:2-demethylmenaquinone methyltransferase | 2-Demethylmenaquinone 8 + S-Adenosyl-L-methionine → S-Adenosyl-L-homocysteine + H+ + Menaquinone 8 | cytosol | - | - | -
NADH dehydrogenase (menaquinone-8 & 0 protons) | H+ + Menaquinone 8 + NADH → Menaquinol 8 + NAD+ | cytosol | - | Rv0082 and nuoA [Rv3145] and nuoB [Rv3146] and nuoC [Rv3147] and nuoD [Rv3148] and nuoE [Rv3149] and nuoF [Rv3150] and nuoG [Rv3151] and nuoH [Rv3152] and nuoI [Rv3153] and nuoJ [Rv3154] and nuoK [Rv3155] and nuoL [Rv3156] and nuoM [Rv3157] and nuoN [Rv3158] | -
ATP synthase (four protons for one ATP) | ADP [cytosol] + 4 H+ [extracellular space] + Phosphate [cytosol] ⇌ ATP [cytosol] + H2O [cytosol] + 3 H+ [cytosol] | several | 3.6.3.14 | atpA [Rv1308] and atpB [Rv1304] and atpC [Rv1311] and atpD [Rv1310] and atpE [Rv1305] and atpF [Rv1306] and atpG [Rv1309] and atpH [Rv1307] | -
Isochorismate synthase | Chorismate → Isochorismate | cytosol | 5.4.4.2 | entC [Rv3215] | -
MNDNS1 | 1,4-Dihydroxy-2-naphthoate + 3 H+ + 2 NADPH → 2 H2O + Menadione + 2 NADP+ | cytosol | - | - | -
MNDNS2 | 1,4-Dihydroxy-2-naphthoate + 3 H+ + 2 NADH → 2 H2O + Menadione + 2 NAD+ | cytosol | - | - | -
NADH2r | H+ + NADH + Ubiquinone ⇌ NAD+ + Ubiquinol | cytosol | - | Rv0082 and nuoA [Rv3145] and nuoB [Rv3146] and nuoC [Rv3147] and nuoD [Rv3148] and nuoE [Rv3149] and nuoF [Rv3150] and nuoG [Rv3151] and nuoH [Rv3152] and nuoI [Rv3153] and nuoJ [Rv3154] and nuoK [Rv3155] and nuoL [Rv3156] and nuoM [Rv3157] and nuoN [Rv3158] | -
NADH dehydrogenase (ubiquinone-8 ) | H+ + NADH + Ubiquinone-8 → NAD+ + Ubiquinol-8 | cytosol | - | ndhA [Rv0392c] or ndh [Rv1854c] | -
NADH dehydrogenase (demethylmenaquinone-8 & 0 protons) | 2-Demethylmenaquinone 8 + H+ + NADH → 2-Demethylmenaquinol 8 + NAD+ | cytosol | - | Rv0082 and nuoA [Rv3145] and nuoB [Rv3146] and nuoC [Rv3147] and nuoD [Rv3148] and nuoE [Rv3149] and nuoF [Rv3150] and nuoG [Rv3151] and nuoH [Rv3152] and nuoI [Rv3153] and nuoJ [Rv3154] and nuoK [Rv3155] and nuoL [Rv3156] and nuoM [Rv3157] and nuoN [Rv3158] | -
QRr | H+ + NADPH + Ubiquinone ⇌ NADP+ + Ubiquinol | cytosol | - | Rv3777 | -
Inorganic diphosphatase | H2O + Diphosphate → H+ + 2 Phosphate | cytosol | 3.6.1.1 | ppa [Rv3628] | -
CYO1a | 2 Ferricytochrome c [cytosol] + 2 H+ [cytosol] + Ubiquinol [cytosol] → 2 Ferrocytochrome c [cytosol] + 2 H+ [extracellular space] + Ubiquinone [cytosol] | several | - | qcrA [Rv2195] and qcrB [Rv2196] and qcrC [Rv2194] | -
CYO1b | 2 Ferrocytochrome c + 0.5 O2 → 2 Ferricytochrome c + H2O | cytosol | - | ctaE [Rv2193] and Rv1451 and ctaD [Rv3043c] and ctaC [Rv2200c] | -

Subsystem: Oxidative Phosphorylation